A KEGG ortholog group

## Reactions catalysed
* Benzylsuccinate + Succinyl-CoA <=> Benzylsuccinyl-CoA + Succinate (R05588)

## Pathways
* Toluene degradation (map00623)
* Metabolic pathways (map01100)
* Microbial metabolism in diverse environments (map01120)
* Degradation of aromatic compounds (map01220)

## Modules
* Toluene degradation, anaerobic, toluene => benzoyl-CoA (M00418)

## Functional classification
* Enzymes > 2. Transferases > 2.8  Transferring sulfur-containing groups > 2.8.3  CoA-transferases > 2.8.3.15  succinyl-CoA:(R)-benzylsuccinate CoA-transferase

Name of this ortholog: benzylsuccinate CoA-transferase BbsE subunit
KEGG ortholog K07543
Symbol: bbsE
EC: 2.8.3.15

## Cross-references
* GO: 0018728

## References
* Leuthner B and Heider J. Anaerobic toluene catabolism of Thauera aromatica: the bbs operon codes for enzymes of beta oxidation of the intermediate benzylsuccinate. J Bacteriol 182:272-7 (2000) doi:10.1128/JB.182.2.272-277.2000
